Candidate Homo sapiens genes, from OCR of the figure and alias matching: EXO1, RBBP8, ATM, BRCA2, RAD51, BLM, DNA2, MUS81, EME1, XRCC4, LIG4, PAXX

Caption: Double-strand breaks can be resolved via homologous recombination or non-homologous end-joining. Full pathway descriptions and protein details can be found in the text and . Homologous recombination is crudely drawn, with more extensive details available in [].
Paper: Genome Integrity and Neurological Disease. Elle E. M. Scheijen, et al. Int J Mol Sci. 2022 Apr;23(8):4142. PMC9025063, F6
Pathway figure: Genome Integrity and Neurological Disease
